Regulator: UFL1
Type: protein
Organism: Homo sapiens
Identifier: O94874
Protein name: E3 UFM1-protein ligase 1

Targets:
- UFL1 up-regulates the activity of ATM by ubiquitination. PMID 30886146
- UFL1 up-regulates the activity of H4C1 by ubiquitination at Lys32. PMID 30886146